mir101a (ZFIN:ZDB-MIRNAG-090929-110)
GO-CAM causal activity model. Organism: Danio rerio.

Annotated activities:
- mir101a acts causally upstream of or within cardiac muscle tissue regeneration [genetic interaction: PMID 26628091]
- mir101a acts causally upstream of or within miRNA-mediated post-transcriptional gene silencing [direct assay: PMID 26628091]